RasGRF2 as an effector of AnxA6-mediated TNBC cell growth and motility
Diverse Roles of Annexin A6 in Triple-Negative Breast Cancer Diagnosis, Prognosis and EGFR-Targeted Therapies. Olga Y. Korolkova, et al. Cells. 2020 Aug;9(8):1855. PMC7465958, F2

RasGRF2 as an effector of AnxA6-mediated TNBC cell growth and motility. AnxA6 is a predominantly cytosolic protein but upon an increase in intracellular Ca2+ levels, it translocates to the plasma membrane where it influences the stability of cell surface receptors, e.g., EGFR and the activity of certain Ca2+ channels presumably in membrane lipid rafts. In AnxA6 expressing TNBC cells (left panel), prolonged activation of EGFR leads to a sustained increase in store-operated Ca2+ entry (SOCE) and activation, followed by subsequent degradation of RasGRF2. The resulting decrease in cellular RasGRF2 levels enhances the activation of Cdc42 which inhibits the ubiquitin ligase c-Cbl and leads to the stabilization of activated EGFR on the cell surface. The activation of Cdc42 also sustains persistent cell motility. In AnxA6-low TNBC cells (right panel), activation of EGFR is not affected but the activated EGFR (pY-EGFR) is short-lived on the cell surface and therefore, the EGFR signal output is transient. This leads to reduced SOCE, stabilization of RasGRF2 levels and its interaction of Cdc42 GEFs, thereby inhibiting the activity of Cdc42. Reduced activity of Cdc42 enhances the activity of c-Cbl, subsequent ubiquitination of activated EGFR, internalization and degradation by proteasomes. The stabilization of RasGRF2 promotes the activation of the Ras/MAP kinase pathway and enhances cell growth. Abbreviations: AnxA6, annexin A6; EGFR, epidermal growth factor receptor; GEF, guanine nucleotide exchange factor; pY-EGFR, activated EGFR (Tyr-1068); Ras guanine nucleotide releasing factor 2, RasGRF2, SOCE, store-operated Ca2+ entry; TNBC, triple-negative breast cancer; Ras/MAP, Ras/mitogen-activated protein kinase.

Text mining of the figure suggests these Homo sapiens genes: EGFR, ANXA6, CDC42, RASGRF2
Text mining of the figure suggests these Mus musculus genes: Egfr, Anxa6, Cdc42, ras, Rasgrf2
